Drug: Tambiciclib (USAN/INN)
KEGG drug D13188

Properties:
Formula: C25H35ClN6O2S
Exact mass: 518.2231
Mol weight: 519.10

Efficacy:
Antineoplastic, Cyclin-dependent kinase (CDK) inhibitor

Targets:
CDK9

Pathways of the targets:
Transcriptional misregulation in cancer (hsa05202)

Class:
Antineoplastic
DG03138  CDK inhibitor

Classification:
Drug groups > Antineoplastic > DG03138  CDK inhibitor
Target-based classification of drugs > Protein kinases > Serine/threonine kinases > CMGC group > CDK9

Comment:
Treatment of relapsed/refractory hematologic malignancies

Cross-references:
CAS: 2247481-08-7
PubChem: 520621149
